Reaction: 2'-deoxyuridine 3'-monophosphate + H2O = 2 H(+) + 2'-deoxyuridine + phosphate
Mass and charge balanced.
Compounds:
- 2'-deoxyuridine 3'-monophosphate (MNXM1100435; chebi:46322), C9H13N2O8P, charge 0, SMILES O=C1C=CN([C@H]2C[C@H](OP(=O)(O)O)[C@@H](CO)O2)C(=O)N1
- H2O (WATER; mnx:WATER), H2O, charge 0, SMILES [H]O[H]
- H(+) (MNXM1; mnx:PROTON), H, charge 1, SMILES [H+]
- 2'-deoxyuridine (MNXM492; chebi:16450), C9H12N2O5, charge 0, SMILES O=C1C=CN([C@H]2C[C@H](O)[C@@H](CO)O2)C(=O)N1
- phosphate (MNXM9; chebi:43474), HO4P, charge -2, SMILES [H]OP(=O)([O-])[O-]

The same reaction in each source database:
- MetaCyc: 2'-deoxyuridine 3'-monophosphate + H2O => 2'-deoxyuridine + phosphate
- SABIO-RK: H2O + 2'-Deoxyuridine 3'-phosphate = Phosphate + 2'-Deoxyuridine
- ModelSEED: H2O + 2'-deoxyuridine 3'-monophosphate = Phosphate + Deoxyuridine

Names: acid phosphatase; deoxynucleotide 3'-phosphatase
EC numbers: 3.1.3.2 (acid phosphatase); 3.1.3.34 (deoxynucleotide 3'-phosphatase)
Source identifiers: MetaCyc RXN-14523, SABIO-RK 8205, ModelSEED rxn48452
MetaNetX MNXR118743
